ADARB1 (Homo sapiens): relations recorded in PhosphoSitePlus

ADARB1 has its phosphorylation controlled by AKT1 [PMID 21712546, 31095429]; AKT2 [PMID 21712546, 31095429]; AKT3 [PMID 21712546, 31095429]; PRKCZ [PMID 29694894].